MNXR167271: reaction in the MetaNetX namespace

Reaction: sphing-4-enine + tetracosenoyl-CoA = N-(tetracosenoyl)-sphing-4-enine + CoA
Not balanced or not checked.
Compounds:
- sphing-4-enine (MNXM1364421; chebi:57756), C18H38NO2, charge 1, SMILES CCCCCCCCCCCCC/C=C/[C@@H](O)[C@@H]([NH3+])CO
- tetracosenoyl-CoA (MNXM162487; chebi:74146), C22H31N7O17P3S*, charge -4, SMILES [*]C(=O)SCCNC(=O)CCNC(=O)[C@H](O)C(C)(C)COP(=O)([O-])OP(=O)([O-])OC[C@H]1O[C@@H](N2C=NC3=C2N=CN=C3N)[C@H](O)[C@@H]1OP(=O)([O-])[O-]
- N-(tetracosenoyl)-sphing-4-enine (MNXM147182; chebi:74457), C19H36NO3*, charge 0, SMILES [*]C(=O)N[C@@H](CO)[C@H](O)/C=C/CCCCCCCCCCCCC
- CoA (MNXM727276; chebi:57287), C21H32N7O16P3S, charge -4, SMILES CC(C)(COP(=O)([O-])OP(=O)([O-])OC[C@H]1O[C@@H](N2C=NC3=C2N=CN=C3N)[C@H](O)[C@@H]1OP(=O)([O-])[O-])[C@@H](O)C(=O)NCCC(=O)NCCS

The same reaction in each source database:
- Rhea 37123: tetracosenoyl-CoA + sphing-4-enine = N-(tetracosenoyl)-sphing-4-enine + CoA + H(+)
